P4HB: innate immunity interactions
Curated in InnateDB. Organism: Homo sapiens.

- BMI1 physically associates with P4HB (physical association). coimmunoprecipitation, epithelial cell, prostate gland, PMID 24457600